Lactoylglutathione lyase (gloA, PA3524); also called Aldoketomutase, Glyoxalase I, Glx I, Ketone-aldehyde mutase, Methylglyoxalase, S-D-lactoylglutathione methylglyoxal lyase

Organism: Pseudomonas aeruginosa PAO1
General function: Involved in lactoylglutathione lyase activity
Specific function: Catalyzes the conversion of hemimercaptal, formed from methylglyoxal and glutathione, to S-lactoylglutathione

Metabolites
Glutathione; Pyruvaldehyde; S-Lactoylglutathione

Gene Ontology
Function: binding; carbon-sulfur lyase activity; catalytic activity; cation binding; ion binding; lactoylglutathione lyase activity; lyase activity; metal ion binding